Candidate Homo sapiens genes, from OCR of the figure and alias matching: CA1, TRPV4, CAD

Caption: Soluble amylin and pramlintide are capable of activating the endogenous AMYR which is responsible for recruiting adenylate cyclase. Activation of adenylate cyclase results in the production of cAMP and the release and activation of PKA. This canonical amylin signaling pathway is what is hypothesized to give rise to the beneficial effects seen by amylin signaling. However, at higher concentrations amylin forms oligomers and eventually aggregate plaques, effectively removing signaling capable amylin. Amylin plaques are unable to signal through the endogenous AMYR but amylin oligomers are thought to interact with the AMYR and/or the TRPV4 receptor to initially depolarize the membrane through the influx of Na+ and Ca2+. This initial depolarization allows voltage-gated Ca2+ to reach threshold and results in further Ca2+ influx. Uncontrolled Ca2+ influx is severely detrimental and also occurs in β-cells of the pancreas and is attributed to late stage β-cell loss in T2D.
Paper: Neuroprotective Effects of Amylin Analogues on Alzheimer’s Disease Pathogenesis and Cognition. John Grizzanti, et al. J Alzheimers Dis. 2018;66(1):11-23. PMC6537587, F1
Pathway figure: Soluble amylin and pramlintide are capable of activating the endogenous AMYR which is responsible for recruiting adenylate cyclase
